Source: MetaCyc pathway diagram

Processes:
1. β-alanine + NADH + H+ + pyruvate => H2O + β-alanopine + NAD+
2. pyruvate + H+ + NADH + gly => strombine + H2O + NAD+
3. arg + pyruvate + NADH + H+ => H2O + D-octopine + NAD+
4. pyruvate + NADH + H+ + ala => NAD+ + alanopine + H2O
5. pyruvate + H+ + NADH + taurine => H2O + tauropine + NAD+

The pathway described above is: pyruvate-derived opine biosynthesis II (marine invertebrates)

Identifier: PWY-7351
